Rebeccamycin biosynthesis, tryptophan => rebeccamycin
KEGG module M00789
Class: Pathway modules > Biosynthesis of other secondary metabolites > Biosynthesis of other bacterial compounds

## Reaction steps
(1) L-Tryptophan => 7-Chloro-L-tryptophan. L-Tryptophan + FADH2 + Cl- + Oxygen + H+ <=> 7-Chloro-L-tryptophan + FAD + 2 H2O (R09570, EC 1.14.19.9); catalysed by tryptophan 7-halogenase (prnA, rebH, K14266).
(2) 7-Chloro-L-tryptophan => 2-Imino-3-(7-chloroindol-3-yl)propanoate. 7-Chloro-L-tryptophan + Oxygen <=> 2-Imino-3-(7-chloroindol-3-yl)propanoate + Hydrogen peroxide (R09560, EC 1.4.3.23); catalysed by 7-chloro-L-tryptophan oxidase (rebO, K19884).
(3) 2-Imino-3-(7-chloroindol-3-yl)propanoate => 3,4-Bis(7-chloroindol-3-yl)pyrrole-2,5-dicarboxylate. 4 2-Imino-3-(7-chloroindol-3-yl)propanoate + Oxygen <=> 2 3,4-Bis(7-chloroindol-3-yl)pyrrole-2,5-dicarboxylate + 2 Ammonia + 2 H2O (R09566, EC 1.21.98.2); catalysed by dichlorochromopyrrolate synthase / catalase (rebD, K19885).
(4) 3,4-Bis(7-chloroindol-3-yl)pyrrole-2,5-dicarboxylate => Dichloroarcyriaflavin A. 3,4-Bis(7-chloroindol-3-yl)pyrrole-2,5-dicarboxylate + 4 Oxygen + 4 NADH + 4 H+ <=> Dichloroarcyriaflavin A + 2 CO2 + 6 H2O + 4 NAD+ (R09567, EC 1.13.12.17); catalysed by flavin-dependent monooxygenase RebC (rebC, K19886), cytochrome P450 RebP (rebP, K19887).
(5) Dichloroarcyriaflavin A => 4'-O-Demethylrebeccamycin. 4'-O-Demethylrebeccamycin + H2O <=> Dichloroarcyriaflavin A + beta-D-Glucose (R09568, EC 4.3.3.5); catalysed by 4'-demethylrebeccamycin synthase (rebG, K19888).
(6) 4'-O-Demethylrebeccamycin => Rebeccamycin. 4'-O-Demethylrebeccamycin + S-Adenosyl-L-methionine <=> Rebeccamycin + S-Adenosyl-L-homocysteine (R09569, EC 2.1.1.164); catalysed by demethylrebeccamycin-D-glucose O-methyltransferase (rebM, K19889).

## Required orthologs, block by block
(1) tryptophan 7-halogenase (prnA, rebH, K14266)
(2) 7-chloro-L-tryptophan oxidase (rebO, K19884)
(3) dichlorochromopyrrolate synthase / catalase (rebD, K19885)
(4) complex of flavin-dependent monooxygenase RebC (rebC, K19886) + cytochrome P450 RebP (rebP, K19887)
(5) 4'-demethylrebeccamycin synthase (rebG, K19888)
(6) demethylrebeccamycin-D-glucose O-methyltransferase (rebM, K19889)

## Logical definition
K14266 K19884 K19885 K19886+K19887 K19888 K19889

## Pathways
Staurosporine biosynthesis (map00404)
Metabolic pathways (map01100)
Biosynthesis of secondary metabolites (map01110)

## References
Onaka H et al. Characterization of the biosynthetic gene cluster of rebeccamycin from Lechevalieria aerocolonigenes ATCC 39243. Biosci Biotechnol Biochem 67:127-38 (2003) doi:10.1271/bbb.67.127
Nishizawa T et al. Molecular analysis of the rebeccamycin L-amino acid oxidase from Lechevalieria aerocolonigenes ATCC 39243. J Bacteriol 187:2084-92 (2005) doi:10.1128/JB.187.6.2084-2092.2005
